Pathway: protein ubiquitination
Organism: Caenorhabditis briggsae

Class: Protein modification

Member: E3 ubiquitin-protein ligase listerin, gene CBG25264, UniProt B6IFN4, EC 2.3.2.27
  S-ubiquitinyl-[E2 ubiquitin-conjugating enzyme]-L-cysteine + [acceptor protein]-L-lysine = [E2 ubiquitin-conjugating enzyme]-L-cysteine + N(6)-ubiquitinyl-[acceptor protein]-L-lysine.
  Location: Cytoplasm, cytosol
Member: F-box/SPRY domain-containing protein 1, gene fsn-1, UniProt A8XT88
  Location: Synapse
  Function: Component of a SCF (SKP1-CUL1-F-box protein) E3 ubiquitin ligase complex which is required for the restriction and/or maturation of synapses in GABAergic neuromuscular junction (NMJ) presynaptic neurons. Promotes NRJ synapse development and synaptic transmission by negatively regulating the daf-2/InsR pathway in muscles. By targeting convertase egl-3 for degradation, negatively modulates insulin-like protein ins-4 and ins-6 processing. May stabilize synapse formation by promoting the down-regulation of scd-2. Regulates axon termination in PLM and ALM neurons.
Member: E3 ubiquitin-protein ligase bre-1, gene rfp-1, UniProt Q60YN5, EC 2.3.2.27
  S-ubiquitinyl-[E2 ubiquitin-conjugating enzyme]-L-cysteine + [acceptor protein]-L-lysine = [E2 ubiquitin-conjugating enzyme]-L-cysteine + N(6)-ubiquitinyl-[acceptor protein]-L-lysine.
  Location: Nucleus
Member: E3 ubiquitin-protein ligase hrd-1, gene sel-11, UniProt A8Y4B2, EC 2.3.2.27
  S-ubiquitinyl-[E2 ubiquitin-conjugating enzyme]-L-cysteine + [acceptor protein]-L-lysine = [E2 ubiquitin-conjugating enzyme]-L-cysteine + N(6)-ubiquitinyl-[acceptor protein]-L-lysine.
  Location: Endoplasmic reticulum membrane; Multi-pass membrane protein
  Evidence for the pathway: curator inference
Member: E3 ubiquitin-protein ligase siah-1, gene siah-1, UniProt A8X679, EC 2.3.2.27
  S-ubiquitinyl-[E2 ubiquitin-conjugating enzyme]-L-cysteine + [acceptor protein]-L-lysine = [E2 ubiquitin-conjugating enzyme]-L-cysteine + N(6)-ubiquitinyl-[acceptor protein]-L-lysine.
  Function: E3 ubiquitin-protein ligase that mediates ubiquitination and subsequent proteasomal degradation of target proteins. E3 ubiquitin ligases accept ubiquitin from an E2 ubiquitin-conjugating enzyme in the form of a thioester and then directly transfers the ubiquitin to targeted substrates. It probably triggers the ubiquitin-mediated degradation of different substrates.
  Evidence for the pathway: by similarity
